Compound: Isoalantolactone
KEGG compound C09484

Properties
* Formula: C15H20O2
* Exact mass: 232.1463
* Mol weight: 232.32

Classification
* Lipids > PR  Prenol lipids > PR01 Isoprenoids > PR0103 C15 isoprenoids (sesquiterpenes) > PR010319 Eudesmane sesquiterpenoids
* Phytochemical compounds > Terpenoids > Sesquiterpenoids (C15) > Eudesmanes

Cross-references
* CAS: 470-17-7
* PubChem: 11675
* KNApSAcK: C00003306
* NIKKAJI: J12.027H
